MMP11: pathway-derived functional interactions
Reactome functional interaction network. Organism: Homo sapiens.

- MMP11 acts on [catalysis] MMP1.
- MMP11 is acted on by [catalysis] FURIN.
- MMP11 is acted on by [expression control] CEBPA.